MNXR183556: reaction in the MetaNetX namespace

Reaction: 2 (R)-N-methylcoclaurine + Reduced flavin + O2 = Flavin + guattegaumerine + 2 H2O
Not balanced or not checked.
Compounds:
- (R)-N-methylcoclaurine (MNXM6558; chebi:57755), C18H22NO3, charge 1, SMILES COC1=CC2=C(C=C1O)[C@@H](CC1=CC=C(O)C=C1)[NH+](C)CC2
- Reduced flavin (MNXM728242; seedM:cpd21035), C12H11N4O2*, charge 0, SMILES [*]N1C2=CC(C)=C(C)C=C2NC2C(=O)NC(=O)N=C21
- O2 (MNXM735438; chebi:15379), O2, charge 0, SMILES O=O
- Flavin (MNXM729101; seedM:cpd11630), C12H9N4O2*, charge 0, SMILES [*]N1C2=CC(C)=C(C)C=C2N=C2C(=O)NC(=O)N=C21
- guattegaumerine (MNXM7408; chebi:5568), C36H40N2O6, charge 0, SMILES COC1=CC2=C(C=C1O)[C@@H](CC1=CC=C(OC3=C(O)C=CC(C[C@@H]4C5=CC(O)=C(OC)C=C5CCN4C)=C3)C=C1)N(C)CC2
- H2O (WATER; mnx:WATER), H2O, charge 0, SMILES [H]O[H]

The same reaction in each source database:
- ModelSEED rxn40589: O2 + 2 (R)-N-Methylcoclaurine + Reduced flavin = 2 H2O + H+ + Guattegaumerine + Flavin
